DDX5: pathway-derived functional interactions
Reactome functional interaction network. Organism: Homo sapiens.

- DDX5 acts on [catalysis, same complex, shared input] ACIN1, AQR, BCAS2, BUD13, BUD31, C9ORF78, CACTIN, CASC3, CCAR1, CCDC12, CDC40, CDC5L, CHERP, CRNKL1, CTNNBL1, CWC15, CWC22, CWC25, CWC27, DDX41, DDX42, DDX46, DHX16, DHX35, DHX38, DHX8, DNAJC8, EIF4A3, FAM32A, FAM50A, GPATCH1, GPKOW, HSPA8, ISY1, LENG1, MAGOH, MAGOHB, MFAP1, NKAP, NSRP1, PHF5A, PLRG1, PNN, PPIE, PPIG, PPIL1, PPIL2, PPIL3, PPIL4, PPP1R8, PPWD1, PRCC, PRKRIP1, PRPF18, PRPF19, PRPF38A, PUF60, RBM17, RBM22, RBM5, RBM8A, RBMX2, RNF113A, RNPS1, SAP18, SDE2, SF3A1, SF3A2, SF3A3, SF3B1, SF3B2, SF3B3, SF3B4, SF3B5, SF3B6, SLU7, SMNDC1, SNIP1, SNRPA1, SNRPB2, SNRPN, SNW1, STEEP1, SYF2, TCERG1, U2SURP, UBL5, UPF3B, WBP4, WDR70, XAB2, YJU2, ZMAT2, ZNF830.
- DDX5 acts on [catalysis, shared input] CWF19L2, GCFC2, TFIP11.
- DDX5 acts on and is acted on by [catalysis, same complex, shared input] DHX15, PQBP1, SNRPB, SNRPD1, SNRPD2, SNRPD3, SNRPE, SNRPF, SNRPG, WBP11.
- DDX5 is acted on by [catalysis, shared input] SUMO1, UBE2I.
- DDX5 is acted on by [catalysis] PIAS1.
- DDX5 is acted on by [expression control] EGR1, MYC, SIN3A, SMARCA4, SMARCB1, TAF1, TCF7L2.
- DDX5 is functionally linked, without direction, to [same complex, shared input] ALYREF, CARM1, CITED1, DDX23, DDX39B, DHX9, EFTUD2, EP300, ESR1, FOXA1, FUS, GATA3, GTF2A1, GTF2A2, GTF2F1, GTF2F2, HNRNPA1, HNRNPA2B1, HNRNPA3, HNRNPC, HNRNPD, HNRNPF, HNRNPH1, HNRNPH2, HNRNPK, HNRNPL, HNRNPM, HNRNPR, HNRNPU, HTATSF1, IK, KAT2B, KAT5, LSM2, LSM3, LSM4, LSM5, LSM6, LSM7, LSM8, LUC7L3, MTREX, NCBP1, NCBP2, NCOA1, NCOA3, PCBP1, PCBP2, POLR2A, POLR2B, POLR2C, POLR2D, POLR2E, POLR2F, POLR2G, POLR2H, POLR2I, POLR2J, POLR2K, POLR2L, PPIH, PRMT1, PRP4K, PRPF3, PRPF31, PRPF4, PRPF40A, PRPF6, PRPF8, PTBP1, RBM10, RBM25, RBM39, RBM42, RBM7, RBMX, SART1, SF1, SMU1, SNRNP200, SNRNP27, SNRNP40, SNRNP70, SNRPA, SNRPC, SNU13, SRRM1, SRRM2, SRRT, SRSF1, SRSF10, SRSF11, SRSF12, SRSF2, SRSF3, SRSF4, SRSF5, SRSF6, SRSF7, SRSF8, SRSF9, SUGP1, TBP, TP53, TRA2B, TXNL4A, U2AF1, U2AF1L4, U2AF2, USP39, YBX1.
- DDX5 is functionally linked, without direction, to [same complex] CD2BP2, CLP1, CPSF1, CPSF2, CPSF3, CPSF4, CPSF6, CPSF7, CSTF1, CSTF2, CSTF2T, CSTF3, DGCR8, DROSHA, ELAVL1, ELAVL2, FIP1L1, HNRNPA0, HNRNPUL1, NUDT21, PABPN1, PAPOLA, PCF11, SYMPK, WDR33.
- DDX5 is functionally linked, without direction, to [shared input] SUMO2.